L-methionine biosynthesis via salvage pathway in Aspergillus flavus (strain ATCC 200026 / FGSC A1120 / IAM 13836 / NRRL 3357 / JCM 12722 / SRRC 167)

Class: Amino-acid biosynthesis

Sub-pathway: L-methionine from S-methyl-5-thio-alpha-D-ribose 1-phosphate
Step 2 of 6: Methylthioribulose-1-phosphate dehydratase, gene mde1, UniProt B8NSW2, EC 4.2.1.109
  5-(methylsulfanyl)-D-ribulose 1-phosphate = 5-methylsulfanyl-2,3-dioxopentyl phosphate + H2O [RHEA:15549]
  Cofactors: Zn(2+)
  Location: Cytoplasm
  Function: Catalyzes the dehydration of methylthioribulose-1-phosphate (MTRu-1-P) into 2,3-diketo-5-methylthiopentyl-1-phosphate (DK-MTP-1-P).
  Evidence for the pathway: by sequence model
